Pathway: Mycotoxin biosynthesis
Organism: Neocamarosporium betae (Beet black rot fungus) (Pleospora betae)

Class: Mycotoxin biosynthesis

Member: Aphidicolan-16-beta-ol synthase, gene ACS, UniProt Q96WT2, EC 4.2.3.42, 5.5.1.14
  9alpha-copalyl diphosphate + H2O = aphidicolan-16beta-ol + diphosphate [RHEA:26213] PMID:11457369
  (2E,6E,10E)-geranylgeranyl diphosphate = 9alpha-copalyl diphosphate [RHEA:25524] PMID:11457369
  Cofactors: Mg(2+)
  Function: Aphidicolan-16-beta-ol synthase; part of the gene cluster that mediates the biosynthesis of aphidicolin, a specific inhibitor of eukaryotic DNA synthesis and DNA polymerase alpha (PubMed:14745177, PubMed:21897020). The geranylgeranyl pyrophosphate synthase GGS is required for supplying a sufficient amount of geranylgeranyl diphosphate (GGDP), the general precursor of diterpenes (PubMed:21897020). The diterpene synthase ACS then catalyzes the conversion of geranylgeranyl diphosphate to aphidicolan-16-beta-ol via the intermediate syn-copalyldiphosphate (syn-CDP) (PubMed:11457369, PubMed:21897020). In addition to aphidicolan-16-beta-ol, the enzyme also produces low levels of amphidicol-15-ene and amphidicol-16-ene (PubMed:11457369). The cytochrome P450 monooxygenase P450-2 then catalyzes the two-step hydroxylation from aphidicolan-16-beta-ol to 3-deoxyaphidicolin via a 17,3-deoxyaphidicolin intermediate (PubMed:21897020). Finally, the cytochrome P450 monooxygenase P450-1 converts 3-deoxyaphidicolin to aphidicolin (PubMed:21897020).
  Evidence for the pathway: experimental (PMID:21897020)
Member: Geranylgeranyl pyrophosphate synthase, gene GGS, UniProt Q6F5E6, EC 2.5.1.-, 2.5.1.1, 2.5.1.29, 2.5.1.10
  isopentenyl diphosphate + dimethylallyl diphosphate = (2E)-geranyl diphosphate + diphosphate [RHEA:22408]
  isopentenyl diphosphate + (2E)-geranyl diphosphate = (2E,6E)-farnesyl diphosphate + diphosphate [RHEA:19361]
  isopentenyl diphosphate + (2E,6E)-farnesyl diphosphate = (2E,6E,10E)-geranylgeranyl diphosphate + diphosphate [RHEA:17653]
  Cofactors: Mg(2+)
  Function: Geranylgeranyl pyrophosphate synthase; part of the gene cluster that mediates the biosynthesis of aphidicolin, a specific inhibitor of eukaryotic DNA synthesis and DNA polymerase alpha (PubMed:14745177, PubMed:21897020). The geranylgeranyl pyrophosphate synthase GGS is required for supplying a sufficient amount of geranylgeranyl diphosphate (GGDP), the general precursor of diterpenes (PubMed:21897020). The diterpene synthase ACS then catalyzes the conversion of geranylgeranyl diphosphate to aphidicolan-16-beta-ol via the intermediate syn-copalyldiphosphate (syn-CDP) (PubMed:11457369, PubMed:21897020). In addition to aphidicolan-16-beta-ol, the enzyme also produces low levels of amphidicol-15-ene and amphidicol-16-ene (PubMed:11457369). The cytochrome P450 monooxygenase P450-2 then catalyzes the two-step hydroxylation from aphidicolan-16-beta-ol to 3-deoxyaphidicolin via a 17,3-deoxyaphidicolin intermediate (PubMed:21897020). Finally, the cytochrome P450 monooxygenase P450-1 converts 3-deoxyaphidicolin to aphidicolin (PubMed:21897020).
  Evidence for the pathway: experimental (PMID:21897020)
Member: Cytochrome P450 monooxygenase 1, gene PbP450-1, UniProt Q6F5E4, EC 1.-.-.-
  Cofactors: heme
  Function: Cytochrome P450 monooxygenase; part of the gene cluster that mediates the biosynthesis of aphidicolin, a specific inhibitor of eukaryotic DNA synthesis and DNA polymerase alpha (PubMed:14745177, PubMed:21897020). The geranylgeranyl pyrophosphate synthase GGS is required for supplying a sufficient amount of geranylgeranyl diphosphate (GGDP), the general precursor of diterpenes (PubMed:21897020). The diterpene synthase ACS then catalyzes the conversion of geranylgeranyl diphosphate to aphidicolan-16-beta-ol via the intermediate syn-copalyldiphosphate (syn-CDP) (PubMed:11457369, PubMed:21897020). In addition to aphidicolan-16-beta-ol, the enzyme also produces low levels of amphidicol-15-ene and amphidicol-16-ene (PubMed:11457369). The cytochrome P450 monooxygenase P450-2 then catalyzes the two-step hydroxylation from aphidicolan-16-beta-ol to 3-deoxyaphidicolin via a 17,3-deoxyaphidicolin intermediate (PubMed:21897020). Finally, the cytochrome P450 monooxygenase P450-1 converts 3-deoxyaphidicolin to aphidicolin (PubMed:21897020).
  Evidence for the pathway: experimental (PMID:21897020)
Member: Cytochrome P450 monooxygenase 2, gene PbP450-2, UniProt Q6F5E2, EC 1.-.-.-
  Cofactors: heme
  Function: Geranylgeranyl pyrophosphate synthase; part of the gene cluster that mediates the biosynthesis of aphidicolin, a specific inhibitor of eukaryotic DNA synthesis and DNA polymerase alpha (PubMed:14745177, PubMed:21897020). The geranylgeranyl pyrophosphate synthase GGS is required for supplying a sufficient amount of geranylgeranyl diphosphate (GGDP), the general precursor of diterpenes (PubMed:21897020). The diterpene synthase ACS then catalyzes the conversion of geranylgeranyl diphosphate to aphidicolan-16-beta-ol via the intermediate syn-copalyldiphosphate (syn-CDP) (PubMed:11457369, PubMed:21897020). In addition to aphidicolan-16-beta-ol, the enzyme also produces low levels of amphidicol-15-ene and amphidicol-16-ene (PubMed:11457369). The cytochrome P450 monooxygenase P450-2 then catalyzes the two-step hydroxylation from aphidicolan-16-beta-ol to 3-deoxyaphidicolin via a 17,3-deoxyaphidicolin intermediate (PubMed:21897020). Finally, the cytochrome P450 monooxygenase P450-1 converts 3-deoxyaphidicolin to aphidicolin (PubMed:21897020).
  Evidence for the pathway: experimental (PMID:21897020)
Member: Highly reducing polyketide synthase bet1, gene bet1, UniProt A0A0C6E0I7, EC 2.3.1.-
  7 malonyl-CoA + acetyl-CoA + 10 AH2 + 5 S-adenosyl-L-methionine + 2 H(+) => dehydroprobetaenone I + 10 A + 5 S-adenosyl-L-homocysteine + 7 CO2 + 8 CoA + 6 H2O [RHEA:51348] PMID:25530455
  Cofactors: pantetheine 4'-phosphate
  Function: Highly reducing polyketide synthase; part of the gene cluster that mediates the biosynthesis of betaenones, phytotoxic polyketides involved in leaf spot disease in sugar beets (PubMed:25530455). The first step of the pathway is the synthesis of dehydroprobetaenone I by the polyketide synthase bet1 and the enoyl reductase bet3 via condensation of one acetyl-CoA starter unit with 7 malonyl-CoA units and 5 methylations (PubMed:25530455). The C-terminal reductase (R) domain of bet1 catalyzes the reductive release of the polyketide chain (PubMed:25530455). Because bet1 lacks a designated enoylreductase (ER) domain, the required activity is provided the enoyl reductase bet3 (PubMed:25530455). The short-chain dehydrogenase/reductase bet4 then catalyzes reduction of dehydroprobetaenone I to probetaenone I (PubMed:25530455). The cytochrome P450 monooxygenase bet2 catalyzes successive epoxidation, oxidation (resulting from epoxide opening) and hydroxylation to install a tertiary alcohol in the decaline ring to yield betaenone C from dehydroprobetaenone I and betaenone B from probetaenone I (PubMed:25530455). The FAD-linked oxidoreductase (orf1) is probably responsible for the conversion of betaenone C to betaenone A via an intramolecular aldol reaction between C-1 and C-17 to form the bridged tricyclic system in betaenone A (By similarity).
  Evidence for the pathway: experimental (PMID:25530455)
Member: Cytochrome P450 monooxygenase bet2, gene bet2, UniProt A0A0C6DUU3, EC 1.-.-.-
  dehydroprobetaenone I + NADPH + O2 + H(+) => epoxybetaenone + NADP(+) + H2O [RHEA:61860] PMID:25530455
  dehydroprobetaenone I + 3 NADPH + 3 O2 + 3 H(+) => betaenone C + 3 NADP(+) + 3 H2O [RHEA:61856] PMID:25530455
  Cofactors: heme
  Location: Membrane; Single-pass membrane protein
  Evidence for the pathway: experimental (PMID:25530455)
Member: Trans-enoyl reductase bet3, gene bet3, UniProt A0A0C6DWS6, EC 1.-.-.-
  7 malonyl-CoA + acetyl-CoA + 10 AH2 + 5 S-adenosyl-L-methionine + 2 H(+) => dehydroprobetaenone I + 10 A + 5 S-adenosyl-L-homocysteine + 7 CO2 + 8 CoA + 6 H2O [RHEA:51348] PMID:25530455
  Function: Trans-enoyl reductase; part of the gene cluster that mediates the biosynthesis of betaenones, phytotoxic polyketides involved in leaf spot disease in sugar beets (PubMed:25530455). The first step of the pathway is the synthesis of dehydroprobetaenone I by the polyketide synthase bet1 and the enoyl reductase bet3 via condensation of one acetyl-CoA starter unit with 7 malonyl-CoA units and 5 methylations (PubMed:25530455). The C-terminal reductase (R) domain of bet1 catalyzes the reductive release of the polyketide chain (PubMed:25530455). Because bet1 lacks a designated enoylreductase (ER) domain, the required activity is provided the enoyl reductase bet3 (PubMed:25530455). The short-chain dehydrogenase/reductase bet4 then catalyzes reduction of dehydroprobetaenone I to probetaenone I (PubMed:25530455). The cytochrome P450 monooxygenase bet2 catalyzes successive epoxidation, oxidation (resulting from epoxide opening) and hydroxylation to install a tertiary alcohol in the decaline ring to yield betaenone C from dehydroprobetaenone I and betaenone B from probetaenone I (PubMed:25530455). The FAD-linked oxidoreductase (orf1) is probably responsible for the conversion of betaenone C to betaenone A via an intramolecular aldol reaction between C-1 and C-17 to form the bridged tricyclic system in betaenone A (By similarity).
  Evidence for the pathway: experimental (PMID:25530455)
Member: Short-chain dehydrogenase/reductase bet4, gene bet4, UniProt A0A0C6DRT7, EC 1.1.1.-
  dehydroprobetaenone I + AH2 => probetaenone I + A [RHEA:61864] PMID:25530455
  Function: Short-chain dehydrogenase/reductase; part of the gene cluster that mediates the biosynthesis of betaenones, phytotoxic polyketides involved in leaf spot disease in sugar beets (PubMed:25530455). The first step of the pathway is the synthesis of dehydroprobetaenone I by the polyketide synthase bet1 and the enoyl reductase bet3 via condensation of one acetyl-CoA starter unit with 7 malonyl-CoA units and 5 methylations (PubMed:25530455). The C-terminal reductase (R) domain of bet1 catalyzes the reductive release of the polyketide chain (PubMed:25530455). Because bet1 lacks a designated enoylreductase (ER) domain, the required activity is provided the enoyl reductase bet3 (PubMed:25530455). The short-chain dehydrogenase/reductase bet4 then catalyzes reduction of dehydroprobetaenone I to probetaenone I (PubMed:25530455). The cytochrome P450 monooxygenase bet2 catalyzes successive epoxidation, oxidation (resulting from epoxide opening) and hydroxylation to install a tertiary alcohol in the decaline ring to yield betaenone C from dehydroprobetaenone I and betaenone B from probetaenone I (PubMed:25530455). The FAD-linked oxidoreductase (orf1) is probably responsible for the conversion of betaenone C to betaenone A via an intramolecular aldol reaction between C-1 and C-17 to form the bridged tricyclic system in betaenone A (By similarity).
  Evidence for the pathway: experimental (PMID:25530455)
Member: FAD-linked oxidoreductase orf1, gene orf1, UniProt A0A0C6E5D0, EC 1.-.-.-
  betaenone C => betaenone A [RHEA:61896]
  Evidence for the pathway: experimental (PMID:25530455)
